Creatine
Mus musculus, Comparative Toxicogenomics Database, MeSH D003401

Creatine results in increased expression of protein:
- Bdnf (PMID 33022268)

Creatine results in increased phosphorylation of protein:
- Mtor (PMID 33022268)

Interactions in context:
- Creatine metabolite inhibits the reaction [Adenosine Monophosphate inhibits the reaction [Adenosine Triphosphate results in decreased activity of [KCNJ11 protein binds to ABCC9 protein]]] (PMID 11390963)
- Sirolimus inhibits the reaction [Creatine results in increased expression of BDNF protein] (PMID 33022268)
- Sirolimus inhibits the reaction [Creatine results in increased phosphorylation of MTOR protein] (PMID 33022268)
- [coenzyme Q10 co-treated with Creatine] results in decreased expression of SNCA protein (PMID 19476553)

Effects on cell and tissue processes:
- Creatine affects adult feeding behavior (PMID 33022268)
- Sirolimus inhibits the reaction [Creatine affects adult feeding behavior] (PMID 33022268)
- [Glucose affects amino acid metabolic process] which results in decreased abundance of Creatine, in Islets of Langerhans (PMID 40638403)
- [bisphenol S affects cellular response to xenobiotic stimulus] which results in increased abundance of Creatine, in Liver (PMID 30145421)
- Cannabidiol inhibits the reaction [[perfluorooctane sulfonic acid results in increased creatine biosynthetic process] which results in increased abundance of Creatine], in Serum (PMID 36988283)
- [Cisplatin results in increased creatine biosynthetic process] which results in increased abundance of Creatine, in Serum (PMID 37087747)
- [perfluorooctane sulfonic acid results in increased creatine biosynthetic process] which results in increased abundance of Creatine, in Serum (PMID 36988283)
- Curcumin inhibits the reaction [[[Ovalbumin co-treated with lipopolysaccharide, Escherichia coli O111 B4] affects creatine metabolic process] which results in increased abundance of Creatine], in Serum (PMID 34998855)
- [decabromodiphenyl ethane affects creatine metabolic process] which results in increased abundance of Creatine, in Liver (PMID 35817173)
- [Dexamethasone co-treated with Curcumin] inhibits the reaction [[[Ovalbumin co-treated with lipopolysaccharide, Escherichia coli O111 B4] affects creatine metabolic process] which results in increased abundance of Creatine], in Serum (PMID 34998855)
- Dexamethasone inhibits the reaction [[[Ovalbumin co-treated with lipopolysaccharide, Escherichia coli O111 B4] affects creatine metabolic process] which results in increased abundance of Creatine], in Serum (PMID 34998855)
- [Dextran Sulfate affects creatine metabolic process] which results in decreased abundance of Creatine, in Colon (PMID 37385329)
- [Dietary Fats affects creatine metabolic process] which results in decreased abundance of Creatine, in Serum (PMID 33070067)
- [Doxorubicin affects creatine metabolic process] which results in increased abundance of Creatine, in Heart (PMID 36100043)
- [[Ovalbumin co-treated with lipopolysaccharide, Escherichia coli O111 B4] affects creatine metabolic process] which results in increased abundance of Creatine, in Serum (PMID 34998855)
- [Aflatoxin M1 affects creatinine metabolic process] which results in increased abundance of Creatine, in Serum (PMID 34126166)
- Berberine inhibits the reaction [[[Water deficiency co-treated with NG-Nitroarginine Methyl Ester co-treated with Indomethacin co-treated with Iohexol] affects creatinine metabolic process] which results in increased abundance of Creatine], in Urine (PMID 38705399)
- [ochratoxin A affects creatinine metabolic process] which results in increased abundance of Creatine, in Serum (PMID 34126166)
- [[ochratoxin A co-treated with Aflatoxin M1] affects creatinine metabolic process] which results in increased abundance of Creatine, in Serum (PMID 34126166)
- [[Water deficiency co-treated with NG-Nitroarginine Methyl Ester co-treated with Indomethacin co-treated with Iohexol] affects creatinine metabolic process] which results in increased abundance of Creatine, in Serum (PMID 38705399)
- [[Water deficiency co-treated with NG-Nitroarginine Methyl Ester co-treated with Indomethacin co-treated with Iohexol] affects creatinine metabolic process] which results in increased abundance of Creatine, in Urine (PMID 38705399)
- [coenzyme Q10 co-treated with Creatine] inhibits the reaction [1-Methyl-4-phenyl-1,2,3,6-tetrahydropyridine results in increased membrane lipid catabolic process], in Brain (PMID 19476553)
- [coenzyme Q10 co-treated with Creatine] inhibits the reaction [3-nitropropionic acid results in increased membrane lipid catabolic process], in Corpus Striatum (PMID 19476553)
- Creatine inhibits the reaction [1-Methyl-4-phenyl-1,2,3,6-tetrahydropyridine results in increased membrane lipid catabolic process], in Brain (PMID 19476553)
- [2-chloroethyl ethyl sulfide affects metabolic process] which results in increased abundance of Creatine, in Plasma (PMID 34534560)
- Creatine metabolite inhibits the reaction [2,4-Dinitrophenol inhibits the reaction [Adenosine Triphosphate results in increased negative regulation of inward rectifier potassium channel activity]], in Myocytes, Cardiac, Cells, Cultured (PMID 11390963)
- [cyanoginosin LR affects regulation of cellular amino acid metabolic process] which results in increased abundance of Creatine, in Serum (PMID 26984711)
- [cyanoginosin LR affects regulation of cellular amino acid metabolic process] which results in increased abundance of Creatine, in Liver (PMID 26984711)
- [Dietary Fats affects regulation of cellular amino acid metabolic process] which results in increased abundance of Creatine, in Colon, Epithelium (PMID 29346762)
- [triptolide affects regulation of metabolic process] which results in decreased abundance of Creatine, in Liver (PMID 32835833)
- [bisphenol A affects regulation of primary metabolic process] which results in decreased abundance of Creatine, in Serum (PMID 30208560)
- sodium arsenite inhibits the reaction [[bisphenol A affects regulation of primary metabolic process] which results in decreased abundance of Creatine], in Serum (PMID 30208560)
